Caption: Overview of investigations in this study.A, development of overexpression and purification methods to achieve a high yield of CYP152 holoenzymes from Lacicoccus alkaliphilus (OleTLA) and from Jeotgalicoccus sp. 8456 (OleTJE) and investigation of the biochemical and biophysical properties of OleTLA. B, demonstration of the use of OleTLA for in vitro bioconversion via the hydrogen peroxide shunt pathway and a new redox partner system, as well as for in vivo bioconversion using the new redox partner system. C, determination of the X-ray structure of OleTLA in complex with icosanoic acid (C20FA). Structural analysis and molecular dynamics simulations to identify structural features controlling uniqueness of OleTLA. D, transient kinetics to investigate Compound I formation in the reactions of OleTLA in the presence and absence of ethanol
Paper: Unique structural features define the decarboxylation activity of a CYP152 fatty acid decarboxylase from Lacicoccus alkaliphilus. Suppalak Phaisan, et al. J Biol Chem. 2025 Jul;301(7). PMC12284513, F1
Pathway figure: Investigations in this study
